Starch and sucrose metabolism in Saccharomyces cerevisiae S288C
Subsystem of yeast-GEM, a genome-scale metabolic model of Saccharomyces cerevisiae S288C, version 9.1.1. It holds 20 reactions and 33 genes.

1. 1,3-beta-glucan synthase (r_0005), EC 2.4.1.34
   UDP-D-glucose [cytoplasm] => (1->3)-beta-D-glucan [cell envelope] + H+ [cytoplasm] + UDP [cytoplasm]
   Genes: (RHO1 and FKS1) or (RHO1 and GSC2) or (RHO1 and FKS3)
   Evidence: PMID 7649185
   Note: MetaNetX ID curated (PR #220)

2. 1,6-beta-glucan synthase (r_0006)
   UDP-D-glucose [cytoplasm] => (1->6)-beta-D-glucan [cell envelope] + H+ [cytoplasm] + UDP [cytoplasm]
   Genes: SKN1 or KRE6
   Evidence: PMID 8321211

3. alpha,alpha-trehalase (r_0193), EC 3.2.1.28
   H2O + trehalose => 2 D-glucose  (vacuole)
   Genes: ATH1 or NTH2

4. alpha,alpha-trehalose-phosphate synthase (UDP-forming) (r_0195), EC 2.4.1.15, 3.1.3.12
   D-glucose 6-phosphate + UDP-D-glucose => alpha,alpha-trehalose 6-phosphate + H+ + UDP  (cytoplasm)
   Genes: (TPS1 and TPS2 and TSL1) or (TPS1 and TPS2 and TPS3)
   Evidence: PMID 21623372
   Note: MetaNetX ID curated (PR #220)

5. trehalose-phosphatase (r_1051), EC 2.4.1.15, 3.1.3.12
   alpha,alpha-trehalose 6-phosphate + H2O => phosphate + trehalose  (cytoplasm)
   Genes: (TPS1 and TPS2 and TSL1) or (TPS1 and TPS2 and TPS3)
   Evidence: PMID 21623372

6. alpha,alpha-trehalase (r_0194), EC 3.2.1.28
   H2O + trehalose => 2 D-glucose  (cytoplasm)
   Genes: NTH1
   Evidence: PMID 8764988

7. sucrose glucohydrolase (r_4317), EC 3.2.1.10
   H2O + sucrose <=> D-fructose + D-glucose  (cytoplasm)
   Genes: IMA2
   Note: added after new annotation (PR #142)

8. Isomaltose 6-alpha-D-glucanohydrolase (r_4318), EC 3.2.1.10
   H2O + Isomaltose <=> D-glucose + alpha-D-Glucose  (cytoplasm)
   Genes: IMA2
   Note: added after new annotation (PR #142)

9. Dextrin 6-alpha-D-glucanohydrolase (r_4319), EC 3.2.1.10
   2 H2O + Dextrin <=> 2 D-glucose  (cytoplasm)
   Genes: IMA2
   Note: added after new annotation (PR #142)

10. Oligo-1,6-glucosidase IMA2 (EC 3.2.1.10) (Alpha-glucosidase) (Isomaltase 2) (r_4338)
   H2O + Starch <=> 2 alpha-D-Glucose  (cytoplasm)
   Genes: IMA2
   Note: added after new annotation (PR #142)

11. alpha-glucosidase (r_0198), EC 3.2.1.10, 3.2.1.20
   H2O + maltose => 2 D-glucose  (cytoplasm)
   Genes: MAL32 or IMA1 or MAL12 or IMA3 or IMA5 or IMA4
   Note: MetaNetX ID curated (PR #220) | KEGG ID curated (PR #220) | alternative KEGG ID R06084 (PR #220)

12. exo-1,3-beta-glucan glucohydrase (r_0370), EC 3.2.1.58, 3.2.1.6
   (1->3)-beta-D-glucan + H2O => D-glucose  (extracellular)
   Genes: EXG2 or BGL2 or EXG1 or DSE4 or SPR1
   Evidence: PMID 8458852

13. alpha-glucosidase (r_4420), EC 3.2.1.20
   H2O + turanose <=> D-fructose + D-glucose  (extracellular)
   Genes: MAL32 or MAL12
   Note: added after the Biolog update (PR #149); sabiork:11699;turanose_C Source

14. glucan 1,4-alpha-glucosidase, vacuole (r_0464), EC 3.2.1.3
   glycogen + H2O => D-glucose  (vacuole)
   Genes: SGA1
   Evidence: PMID 11486014

15. glycogen (starch) synthase (r_0510), EC 2.4.1.11, 2.4.1.186
   UDP-D-glucose => glycogen + H+ + UDP  (cytoplasm)
   Genes: (GSY1 and GLG2) or (GSY1 and GLG1) or (GLG2 and GSY2) or (GLG1 and GSY2)
   Evidence: PMID 8900126
   Note: MetaNetX ID curated (PR #220) | model.S(610,399) curated (PR #222)

16. glucan 1,4-alpha-glucosidase (r_0463), EC 2.4.1.25, 3.2.1.33
   glycogen + H2O => D-glucose  (cytoplasm)
   Genes: GDB1
   Evidence: PMID 11094287

17. glycogen phosphorylase (r_0511), EC 2.4.1.1
   glycogen + phosphate => D-glucose 1-phosphate  (cytoplasm)
   Genes: GPH1

18. sucrose hydrolyzing enzyme (r_1024), EC 3.2.1.26
   H2O + sucrose => D-fructose + D-glucose  (extracellular)
   Genes: SUC2

19. alpha-glucosidase (r_4378), EC 3.2.1.20
   H2O + 6-O-alpha-D-glucopyranosyl-D-fructofuranose => D-fructose + D-glucose  (cytoplasm)
   Note: added after the Biolog update (PR #149); sabiork:11700;6-O-alpha-D-glucopyranosyl-D-fructofuranose_C Source

20. Maltodextrin glucosidase (maltotriose) (r_4400), EC 3.2.1.20
   H2O + alpha-maltotriose => D-glucose + maltose  (extracellular)
   Genes: MAL32 or MAL12
   Note: added after the Biolog update (PR #149); seed:rxn05746;alpha-maltotriose_C Source